FHOD1
Type: protein
Organism: Homo sapiens
Identifier: Q9Y613
Protein name: FH1/FH2 domain-containing protein 1

Curated causal relations that act on it:
PRKG1 (cGMP-dependent protein kinase 1) up-regulates FHOD1 by phosphorylation at Ser1131 (AARERKRsRGNRKSL).
  Evidence (PMID 15051728; Homo sapiens, muscle, smooth muscle): Pkgi also directly phosphorylates fhod1, and studies with wild-type and mutant fhod1-derived peptides identify ser-1131 in the fhod1 c terminus as the unique pkgi phosphorylation site in fhod1. phosphorylation of three conserved residues within the dad domain activates fhod1 while binding to rac regulates fhod1 subcellular localization
  Evidence (PMID 21106951; Homo sapiens, muscle, smooth muscle): Pkgi also directly phosphorylates fhod1, and studies with wild-type and mutant fhod1-derived peptides identify ser-1131 in the fhod1 c terminus as the unique pkgi phosphorylation site in fhod1. phosphorylation of three conserved residues within the dad domain activates fhod1 while binding to rac regulates fhod1 subcellular localization

ROCK1 (Rho-associated protein kinase 1) up-regulates FHOD1 by phosphorylation at Ser1137 (RSRGNRKsLRRTLKS), Ser1131 (AARERKRsRGNRKSL), Thr1141 (NRKSLRRtLKSGLGD).
  Evidence (PMID 18239683; Homo sapiens): Rock phosphorylates the c-terminal residues ser1131, ser1137, and thr1141 of formin homology domain protein 1 (fhod1). Phosphorylation of fhod1 at the three residues fully disrupts the autoinhibitory interaction, which culminates in formation of stress fibres.

SRC (Proto-oncogene tyrosine-protein kinase Src) up-regulates the activity of FHOD1 by phosphorylation at Tyr99 (REMLEGFyEEISKGR).
  Evidence (PMID 24331927; Mus musculus): Our results show that only Src can efficiently phosphorylate FHOD1 at Y99 to enable the downstream activation by ROCK.